tRNA charging
Source: HumanCyc, through Pathway Commons. Organism: Homo sapiens.
The pairs below are inferred automatically from reactions and complexes. Any citations are for those, not for the pair itself.

Network:
- L-glutamate(1-) is consumed under control of EARS2 [PMID 15779907]; EPRS1 [PMID 8188258].
- L-aspartate(1-) is consumed under control of DARS1 [PMID 8449960]; DARS2 [PMID 15779907, 17384640].
- L-lysinium(1+) is consumed under control of KARS1 [PMID 9278442].
- L-argininium(1+) is consumed under control of RARS1 [PMID 16055448]; RARS2 [PMID 17847012].
- L-serine zwitterion is consumed under control of SARS1 [PMID 7540217, 8890909, 9431993, 9637248]; SARS2 [PMID 10764807].
- L-cysteine zwitterion is consumed under control of CARS1 [PMID 11347887]; CARS2 [PMID 15779907].
- glycine zwitterion is consumed under control of GARS1 [PMID 12690580].
- L-leucine zwitterion is consumed under control of LARS1 [PMID 16055448]; LARS2 [PMID 10684970].
- L-histidine zwitterion is consumed under control of HARS1, HARS2.
- L-valine zwitterion is consumed under control of VARS1 [PMID 8428657]; VARS2 [PMID 15779907].
- L-methionine zwitterion is consumed under control of MARS1 [PMID 11714285]; MARS2 [PMID 15274629].
- L-tryptophan zwitterion is consumed under control of WARS1 [PMID 1373391, 1761529, 14660560]; WARS2 [PMID 10828066].
- L-threonine zwitterion is consumed under control of TARS1 [PMID 7118399]; TARS2 [PMID 15779907]; TARS3.
- L-alanine zwitterion is consumed under control of AARS1 [PMID 7654687, 16906134]; AARS2 [PMID 15779907].
- L-isoleucine zwitterion is consumed under control of IARS1 [PMID 8052601]; IARS2 [PMID 9466989].
- L-asparagine zwitterion is consumed under control of NARS1 [PMID 9421509]; NARS2 [PMID 15779907].
- L-phenylalanine zwitterion is consumed under control of FARS2 [PMID 10329163]; FARSA, FARSB [PMID 11858721].
- L-tyrosine zwitterion is consumed under control of YARS1 [PMID 14671330, 16429158]; YARS2 [PMID 15779907].
- L-glutamine zwitterion is consumed under control of QARS1 [PMID 8078941].
- L-proline zwitterion is consumed under control of EPRS1 [PMID 1556743, 1988429, 2227938, 3290852, 8188258]; PARS2 [PMID 15779907].
- Each of L-glutamate(1-), L-proline zwitterion is used to produce adenosine 5'-monophosphate(2-) [PMID 8188258, 15779907].
- L-aspartate(1-) is used to produce adenosine 5'-monophosphate(2-) [PMID 518841, 2564390, 8449960, 15779907, 17384640, 17496144 and 3 more].
- L-lysinium(1+) is used to produce adenosine 5'-monophosphate(2-) [PMID 9278442].
- L-argininium(1+) is used to produce adenosine 5'-monophosphate(2-) [PMID 16055448, 17847012].
- L-serine zwitterion is used to produce adenosine 5'-monophosphate(2-) [PMID 7540217, 8890909, 9431993, 9637248, 10764807].
- L-cysteine zwitterion is used to produce adenosine 5'-monophosphate(2-) [PMID 11347887, 11923312, 12906824, 15779907].
- glycine zwitterion is used to produce adenosine 5'-monophosphate(2-) [PMID 12690580].
- L-leucine zwitterion is used to produce adenosine 5'-monophosphate(2-) [PMID 10684970, 16055448].
- L-histidine zwitterion is used to produce adenosine 5'-monophosphate(2-).
- L-valine zwitterion is used to produce adenosine 5'-monophosphate(2-) [PMID 8428657, 15779907].
- L-methionine zwitterion is used to produce adenosine 5'-monophosphate(2-) [PMID 11714285, 15274629].
- L-tryptophan zwitterion is used to produce adenosine 5'-monophosphate(2-) [PMID 1373391, 1761529, 10828066, 14660560].
- L-threonine zwitterion is used to produce adenosine 5'-monophosphate(2-) [PMID 7118399, 15779907].
- L-alanine zwitterion is used to produce adenosine 5'-monophosphate(2-) [PMID 7654687, 15779907, 16906134].
- L-isoleucine zwitterion is used to produce adenosine 5'-monophosphate(2-) [PMID 8052601, 9466989].
- L-asparagine zwitterion is used to produce adenosine 5'-monophosphate(2-) [PMID 9421509, 15779907].
- L-phenylalanine zwitterion is used to produce adenosine 5'-monophosphate(2-) [PMID 10329163, 11858721].
- L-tyrosine zwitterion is used to produce adenosine 5'-monophosphate(2-) [PMID 14671330, 15779907, 16429158].
- L-glutamine zwitterion is used to produce adenosine 5'-monophosphate(2-) [PMID 2564390, 7706277, 8078941, 8089153, 12547821, 23816837].
- AARS1 controls production of adenosine 5'-monophosphate(2-) [PMID 7654687, 16906134].
- Each of AARS2, CARS2, EARS2, NARS2, PARS2, TARS2, VARS2, YARS2 controls production of adenosine 5'-monophosphate(2-) [PMID 15779907].
- CARS1 controls production of adenosine 5'-monophosphate(2-) [PMID 11347887].
- Each of DARS1, IARS1, KARS1, LARS1, MARS1, QARS1, RARS1 controls production of adenosine 5'-monophosphate(2-) [PMID 8052601, 8078941, 8188258, 8449960, 9278442, 11714285 and 3 more].
- DARS2 controls production of adenosine 5'-monophosphate(2-) [PMID 15779907, 17384640].
- EPRS1 controls production of adenosine 5'-monophosphate(2-) [PMID 1556743, 1988429, 2227938, 3290852, 8052601, 8078941 and 7 more].
- FARS2 controls production of adenosine 5'-monophosphate(2-) [PMID 10329163].
- Each of FARSA, FARSB controls production of adenosine 5'-monophosphate(2-) [PMID 11858721].
- GARS1 controls production of adenosine 5'-monophosphate(2-) [PMID 12690580].
- HARS1 controls production of adenosine 5'-monophosphate(2-) [PMID 11829477].
- HARS2 controls production of adenosine 5'-monophosphate(2-) [PMID 7755634].
- IARS2 controls production of adenosine 5'-monophosphate(2-) [PMID 9466989].
- LARS2 controls production of adenosine 5'-monophosphate(2-) [PMID 10684970].
- MARS2 controls production of adenosine 5'-monophosphate(2-) [PMID 15274629].
- NARS1 controls production of adenosine 5'-monophosphate(2-) [PMID 9421509].
- RARS2 controls production of adenosine 5'-monophosphate(2-) [PMID 17847012].
- SARS1 controls production of adenosine 5'-monophosphate(2-) [PMID 7540217, 8890909, 9431993, 9637248].
- SARS2 controls production of adenosine 5'-monophosphate(2-) [PMID 10764807].
- TARS1 controls production of adenosine 5'-monophosphate(2-) [PMID 7118399].
- TARS3 controls production of adenosine 5'-monophosphate(2-).
- VARS1 controls production of adenosine 5'-monophosphate(2-) [PMID 8428657].
- WARS1 controls production of adenosine 5'-monophosphate(2-) [PMID 1373391, 1761529, 14660560].
- WARS2 controls production of adenosine 5'-monophosphate(2-) [PMID 10828066].
- YARS1 controls production of adenosine 5'-monophosphate(2-) [PMID 14671330, 16429158].

Genes (38): AARS1, AARS2, CARS1, CARS2, DARS1, DARS2, EARS2, EPRS1, FARS2, FARSA, FARSB, GARS1, HARS1, HARS2, IARS1, IARS2, KARS1, LARS1, LARS2, MARS1, MARS2, NARS1, NARS2, PARS2, QARS1, RARS1, RARS2, SARS1, SARS2, TARS1, TARS2, TARS3, VARS1, VARS2, WARS1, WARS2, YARS1, YARS2
Small molecules (21): L-alanine zwitterion; L-argininium(1+); L-asparagine zwitterion; L-aspartate(1-); L-cysteine zwitterion; L-glutamate(1-); L-glutamine zwitterion; L-histidine zwitterion; L-isoleucine zwitterion; L-leucine zwitterion; L-lysinium(1+); L-methionine zwitterion; L-phenylalanine zwitterion; L-proline zwitterion; L-serine zwitterion; L-threonine zwitterion; L-tryptophan zwitterion; L-tyrosine zwitterion; L-valine zwitterion; adenosine 5'-monophosphate(2-); glycine zwitterion